sodium sulfite (cpd30714) in ModelSEED biochemistry

Formed in:
- sodium sulfite [inside] <=> sodium sulfite [outside] (rxn39200)